MNXR107837: (S)-ureidoglycolate:NADP+ oxidoreductase

Reaction: N-carbamoyl-2-oxoglycine (MNXM1088) + H(+) (MNXM1) + NADPH (MNXM738702) = NADP(+) (MNXM5) + (S)-ureidoglycolate (MNXM733673)
Mass and charge balanced.
Compounds:
- N-carbamoyl-2-oxoglycine (MNXM1088; chebi:57824), C3H3N2O4, charge -1, SMILES NC(=O)NC(=O)C(=O)[O-]
- H(+) (MNXM1; mnx:PROTON), H, charge 1, SMILES [H+]
- NADPH (MNXM738702; chebi:57783), C21H26N7O17P3, charge -4, SMILES NC(=O)C1=CN([C@@H]2O[C@H](COP(=O)([O-])OP(=O)([O-])OC[C@H]3O[C@@H](N4C=NC5=C4N=CN=C5N)[C@H](OP(=O)([O-])[O-])[C@@H]3O)[C@@H](O)[C@H]2O)C=CC1
- NADP(+) (MNXM5; chebi:58349), C21H25N7O17P3, charge -3, SMILES NC(=O)C1=CC=C[N+]([C@@H]2O[C@H](COP(=O)([O-])OP(=O)([O-])OC[C@H]3O[C@@H](N4C=NC5=C4N=CN=C5N)[C@H](OP(=O)([O-])[O-])[C@@H]3O)[C@@H](O)[C@H]2O)=C1
- (S)-ureidoglycolate (MNXM733673; chebi:57296), C3H5N2O4, charge -1, SMILES NC(=O)N[C@@H](O)C(=O)[O-]
EC numbers: 1.1.1.154 (ureidoglycolate dehydrogenase [NAD(P)(+)])

The same reaction in each source database:
- KEGG R02936 ((S)-ureidoglycolate:NADP+ oxidoreductase): (S)-Ureidoglycolate + NADP+ <=> Oxalureate + NADPH + H+
- Rhea 15333: (S)-ureidoglycolate + NADP(+) = N-carbamoyl-2-oxoglycine + NADPH + H(+)
- ModelSEED rxn02103 ((S)-Ureidoglycolate:NADP+ oxidoreductase; (S)-ureidoglycolate:NAD(P)+ oxidoreductase; R02936; ureidoglycolate dehydrogenase): NADP + Ureidoglycolate = NADPH + H+ + Oxalurate
- VMH URDGLYCR: Nicotinamide adenine dinucleotide phosphate + (-)-Ureidoglycolate => Nicotinamide adenine dinucleotide phosphate - reduced + h + Oxalureate
